Organism: Bacillus subtilis subsp. subtilis str. 168
Source: Abasy Atlas
Method: natural decomposition of the regulatory network into locally independent modules

Genes:
- ycnI: hypothetical protein
- ycnJ: copper transport protein YcnJ
- ycnK: DeoR family transcriptional regulator

Regulatory module: Module M14: copper ion transport
Enriched processes: copper ion transport (GO:0006825, q = 2.9e-02)
